# Sodium bicarbonate (JP19/USP)
KEGG drug D01203
Also called: Meylon (TN); Neut (TN)

## Properties
  Formula: HCO3. Na
  Exact mass: 83.9823
  Mol weight: 84.01

## Efficacy
  Antacid, Alkalizer, Antidote, Replenisher (electrolyte)

## Diseases
  Metabolic acidosis

## Class
  Gastrointestinal agent
  DG01975  Agents for peptic ulcer
  DG01954  Antacid

## Products
  SODIUM BICARBONATE (A-S Medication Solutions), SODIUM BICARBONATE (A-S Medication Solutions), SODIUM BICARBONATE (Amneal Pharmaceuticals Private Limited), SODIUM BICARBONATE (Anthea Pharma Private Limited), SODIUM BICARBONATE (Bryant Ranch Prepack), SODIUM BICARBONATE (Civica), SODIUM BICARBONATE (Civica), SODIUM BICARBONATE (Exela Pharma Sciences), SODIUM BICARBONATE (Exela Pharma Sciences), SODIUM BICARBONATE (Exela Pharma Sciences), SODIUM BICARBONATE (Fresenius Kabi USA), SODIUM BICARBONATE (Glenmark Pharmaceuticals), SODIUM BICARBONATE (HF Acquisition Co LLC), SODIUM BICARBONATE (HF Acquisition Co LLC), SODIUM BICARBONATE (Henry Schein), SODIUM BICARBONATE (Hospira), SODIUM BICARBONATE (Hospira), SODIUM BICARBONATE (Hospira), SODIUM BICARBONATE (Hospira), SODIUM BICARBONATE (Hospira), SODIUM BICARBONATE (International Medication Systems), SODIUM BICARBONATE (Long Grove Pharmaceuticals), SODIUM BICARBONATE (Medical Purchasing Solutions), SODIUM BICARBONATE (Medical Purchasing Solutions), SODIUM BICARBONATE (Medical Purchasing Solutions), SODIUM BICARBONATE (Medical Purchasing Solutions), SODIUM BICARBONATE (Medical Purchasing Solutions), SODIUM BICARBONATE (Medical Purchasing Solutions), SODIUM BICARBONATE (Milla Pharmaceuticals), SODIUM BICARBONATE (OMNIVIUM PHARMACEUTICALS LLC.), SODIUM BICARBONATE (ProPharma Distribution), SODIUM BICARBONATE (ProPharma Distribution), SODIUM BICARBONATE (REMEDYREPACK), SODIUM BICARBONATE (Steriscience Specialties Private Limited), SODIUM BICARBONATE (Sun Pharmaceutical Industries)

## Classification
  Anatomical Therapeutic Chemical (ATC) classification > B BLOOD AND BLOOD FORMING ORGANS > B05 BLOOD SUBSTITUTES AND PERFUSION SOLUTIONS > B05C IRRIGATING SOLUTIONS > B05CB Salt solutions > B05CB04 Sodium bicarbonate
  Anatomical Therapeutic Chemical (ATC) classification > B BLOOD AND BLOOD FORMING ORGANS > B05 BLOOD SUBSTITUTES AND PERFUSION SOLUTIONS > B05X I.V. SOLUTION ADDITIVES > B05XA Electrolyte solutions > B05XA02 Sodium bicarbonate
  USP drug classification > Electrolytes/Minerals/Metals/Vitamins > Electrolyte/ Mineral Replacement > Sodium
  Therapeutic category of drugs in Japan > 2  Agents affecting individual organs > 23  Digestive organ agents > 234  Antacids > 2344  Inorganic salts
  Therapeutic category of drugs in Japan > 3  Agents affecting metabolism > 34  Dialysis agents > 341  Kidney dialysis agents > 3410  Kidney dialysis agents
  Therapeutic category of drugs in Japan > 3  Agents affecting metabolism > 39  Other agents affecting metabolism > 392  Antidotes > 3929  Others
  Classification of Japanese OTC drugs > Agents for digestive organs > 10 Antacids
  Risk category of Japanese OTC drugs > Third-class OTC drugs > Inorganic and organic chemicals > Sodium bicarbonate
  Drug groups > Gastrointestinal agent > DG01975  Agents for peptic ulcer > DG01954  Antacid
  Drugs listed in the Japanese Pharmacopoeia > Chemicals
  Rx-to-OTC switch list in the USA [br08315.html]

## Comment
  Same as: C12603
  Therapeutic category: 2344 3410 3929
  ATC code: B05CB04 B05XA02
  Product: D01203<JP/US>
  Product (mixture): D03901<JP> D04109<JP> D04114<JP> D04344<JP> D04391<JP> D04402<JP> D08708<JP> D08709<JP> D08814<JP> D08816<JP> D11174<JP> D11706<US>

## Cross-references
  CAS: 144-55-8
  PubChem: 7848266
  ChEBI: 32139
  LigandBox: D01203
  J-GLOBAL: J44.042F
